MNXR153167: ethanolaminephosphotransferase

Reaction: CMP (MNXM1103302) + phosphatidylethanolamine (MNXM115) + H(+) (MNXM1) = CDP-ethanolamine (MNXM1103456) + 1,2-Diacyl-sn-glycerol (MNXM738563)
Mass and charge balanced.
Compounds:
- CMP (MNXM1103302; chebi:60377), C9H12N3O8P, charge -2, SMILES NC1=NC(=O)N([C@@H]2O[C@H](COP(=O)([O-])[O-])[C@@H](O)[C@H]2O)C=C1
- phosphatidylethanolamine (MNXM115; chebi:16038), C7H12NO8P*2, charge 0, SMILES [*]C(=O)OCC(COP(=O)(O)OCCN)OC([*])=O
- H(+) (MNXM1; mnx:PROTON), H, charge 1, SMILES [H+]
- CDP-ethanolamine (MNXM1103456; chebi:57876), C11H19N4O11P2, charge -1, SMILES NC1=NC(=O)N([C@@H]2O[C@H](COP(=O)([O-])OP(=O)([O-])OCC[NH3+])[C@@H](O)[C@H]2O)C=C1
- 1,2-Diacyl-sn-glycerol (MNXM738563; sabiorkM:2130), C5H6O5*2, charge 0, SMILES [*]C(=O)OCC(CO)OC([*])=O
EC numbers: 2.7.8.1 (ethanolaminephosphotransferase)

The same reaction in each source database:
- SABIO-RK 2074: CDPethanolamine + 1,2-Diacyl-sn-glycerol = CMP + Phosphatidylethanolamine
